MNXR173065: monogalactosyldiacylglycerol synthase

Reaction: UDP + H(+) + 1-monohexosyl-2,3-diacylglycerol = UDP-alpha-D-galactose + 1,2-Diacyl-sn-glycerol
Mass and charge balanced.
Compounds:
- UDP (MNXM1102128; chebi:58223), C9H11N2O12P2, charge -3, SMILES O=C1C=CN([C@@H]2O[C@H](COP(=O)([O-])OP(=O)([O-])[O-])[C@@H](O)[C@H]2O)C(=O)N1
- H(+) (MNXM1; mnx:PROTON), H, charge 1, SMILES [H+]
- 1-monohexosyl-2,3-diacylglycerol (MNXM735025; chebi:90549), C11H16O10*2, charge 0, SMILES [*]C(=O)OCC(COC1OC(CO)C(O)C(O)C1O)OC([*])=O
- UDP-alpha-D-galactose (MNXM1104754; chebi:66914), C15H22N2O17P2, charge -2, SMILES O=C1C=CN([C@@H]2O[C@H](COP(=O)([O-])OP(=O)([O-])O[C@H]3O[C@H](CO)[C@H](O)[C@H](O)[C@H]3O)[C@@H](O)[C@H]2O)C(=O)N1
- 1,2-Diacyl-sn-glycerol (MNXM738563; sabiorkM:2130), C5H6O5*2, charge 0, SMILES [*]C(=O)OCC(CO)OC([*])=O
EC numbers: 2.4.1.46 (monogalactosyldiacylglycerol synthase)

The same reaction in each source database:
- SABIO-RK 8947: UDP-D-galactose + 1,2-Diacyl-sn-glycerol = UDP + 1,2-Diacyl-3-beta-D-galactosyl-sn-glycerol
